PTPRU: pathway-derived functional interactions
Reactome functional interaction network. Organism: Homo sapiens.

PTPRU is acted on by [expression control] CTCF.
PTPRU is functionally linked, without direction, to [same complex, shared input] KIT.